Reaction: CMP (MNXM1103302) + GP1c alpha (homo sapiens) (MNXM1104886) = CMP-N-acetyl-beta-neuraminate (MNXM1103953) + GQ1c (homo sapiens) (MNXM8692)
Not balanced or not checked.

The same reaction in each source database:
- BiGG: H+ + CMP C9H12N3O8P + GP1c alpha  (homo sapiens) = CMP-N-acetylneuraminate + GQ1c (homo sapiens)

Names: Beta-galactoside alpha-2,3-sialyltransferase

Source identifiers: BiGG ST8SIA55g
MetaNetX MNXR104588
